MNXR200017: reaction in the MetaNetX namespace

Reaction: 2-aminobenzoyl-AMP + an [aryl-carrier-protein] domain within AnaPS NRPS = anthraniloyl-[AnaPS NRPS] + H(+) + AMP
Mass and charge balanced.

The same reaction in each source database:
- MetaCyc RXN-23390: anthraniloyl-adenylate + an [aryl-carrier-protein] domain within AnaPS NRPS => anthraniloyl-[AnaPS NRPS] + AMP + H+
